A dendritic cell detects tumor‐derived DNA, which often stems from cancer cells undergoing necrosis
Small Molecules Drive Big Improvements in Immuno‐Oncology Therapies. Bayard R. Huck, et al. Angew Chem Int Ed Engl. 2018 Apr 9;57(16):4412-4428. PMC5900885, F24

A dendritic cell detects tumor‐derived DNA, which often stems from cancer cells undergoing necrosis. After binding to cyclic GMP AMP synthase (cGAS), cGAMP is produced which activates STING, thereby resulting in increased interferon production and T‐cell‐priming events in the lymph node. Researchers are trying to identify synthetic STING agonists to activate this pathway.
